Pathway: glycine biosynthesis
Organism: Bacillus anthracis

Class: Amino-acid biosynthesis

Sub-pathway: glycine from L-serine
Step 1 of 1: Serine hydroxymethyltransferase, gene glyA (BA_5558), UniProt Q81JY4, EC 2.1.2.1
  (6R)-5,10-methylene-5,6,7,8-tetrahydrofolate + glycine + H2O = (6S)-5,6,7,8-tetrahydrofolate + L-serine [RHEA:15481]
  Cofactors: pyridoxal 5'-phosphate
  Location: Cytoplasm
  Evidence for the pathway: by sequence model
